An enzyme

This enzyme is Deleted entry.
EC 3.1.4.34
Class: Hydrolases > Acting on ester bonds > Phosphoric-diester hydrolases

[Comment]
* Deleted entry: hybrid nuclease. See sub-subclasses EC 3.1.15, EC 3.1.16, EC 3.1.30 and EC 3.1.31.

[History]
* EC 3.1.4.34 created 1972, deleted 1978
